Organism: Homo sapiens

Steps, following the curated links (steps without a link are placed after those that make their inputs):

Step 1: IL18BP binds IL18
Interleukin-18 binding protein (IL18BP) is a constitutively secreted protein, with an exceptionally high affinity for IL18 (400 pM) (Kim et al. 2000). It is present in the serum of healthy humans at a 20-fold molar excess compared to IL18 (Novick et al. 2001) and may blunt the Th1 response to foreign organisms, thereby reducing any autoimmune responses to a routine infection (Dinarello et al. 2013). Some studies indicate this IL18BP:IL18 complex negatively regulates IL18:IL18 receptor interaction (Kim et al. 2002, Im et al. 2002).
Reaction: IL18BP + IL18(37-193) -> IL18BP:IL18
Takes place in: extracellular region
Where:
  IL18BP:IL18 = complex of IL18(37-193), IL18BP
Evidence (PubMed): 10023777, 12034039, 24115947, 11790772, 11497494, 10655506

Step 2: IL18 binds IL18R1
Interleukin-18 (IL18) binds IL18 receptor alpha chain (IL18R1), with low affinity (Torigoe et al. 1997, Kato et al. 2007).
Reaction: IL18R1 [plasma membrane] + IL18(37-193) [extracellular region] -> IL18:IL18R1 [plasma membrane]
Activators (+): IL18-2(37-189) [extracellular region]
Negative regulators: IL18BP:IL18 [extracellular region]
Where:
  IL18:IL18R1 = complex of IL18R1, IL18(37-193)
Evidence (PubMed): 14528293, 9325300
Next: step 3

Step 3: IL18:IL18R1 binds IL18RAP
Interleukin-18/Interleukin-18 receptor 1 (IL18:IL18R1) complex binds Interleukin-18 receptor accessory protein (IL18RAP, IL18 receptor beta chain), forming a high-affinity signaling complex (Born et al. 1998, Debets et al. 2001). This IL18RAP subunit seems to be necessary for the signal transduction (Kim et al. 2001).
Reaction: IL18RAP + IL18:IL18R1 -> IL18:IL18R1:IL18RAP
Takes place in: plasma membrane
Negative regulators: IL18BP:IL37,IL37(?-218) [extracellular region]
Where:
  IL18:IL18R1:IL18RAP = complex of IL18RAP, IL18:IL18R1
  IL18BP:IL37,IL37(?-218) = complex of IL18BP, IL37,IL37(?-218)
  IL37,IL37(?-218) = any of IL37, IL37(?-218)
Evidence (PubMed): 9792649, 11466363, 11123287

Step 4: Expression of IL18, ALOX5
In human peripheral blood, monocytes Interleukin-4 (IL4) and Interleukin-13 significantly downregulate the expression of classical proinflammatory signal transducers, such as Interleukin-1 (IL1), Interleukin-6, Interleukin-8, Interleukin-18, C-C motif chemokine 2 (CCL2) and Tumor necrosis factor (TNF). Expression of Prostaglandin G/H synthase 2 (PTGS2, COX2) and Arachidonate 5-lipoxygenase (ALOX5), enzymes involved in the biosynthesis of the proinflammatory eicosanoids, is also attenuated (Chatidis et al. 2005).
This is a black box event because the mechanism of gene regulation is not fully defined.
Reaction: IL18 gene, ALOX5 gene [nucleoplasm] -> IL18, ALOX5 [cytosol]
Negative regulators: IL4, IL13 [extracellular region]
Where:
  IL18 gene, ALOX5 gene = any of ALOX5 gene, IL18 gene
  IL18, ALOX5 = any of ALOX5(1-674), IL18(1-193)
  IL4, IL13 = any of IL13, IL4
Evidence (PubMed): 15869882
Leads on, in another pathway, to: CASP5 cleaves IL18 at D36; CASP4 cleaves IL18 at D36

Members (8): ALOX5, IL13, IL18, IL18BP, IL18R1, IL18RAP, IL37, IL4

Pathway: Interleukin-18 signaling
Reactome R-HSA-9012546; GO: interleukin-18-mediated signaling pathway (GO:0035655)

Parent pathway: Interleukin-1 family signaling

Interleukin-18 (IL18, pro-IL18) is a pleiotropic and pro inflammatory cytokine. It belongs to the Interleukin-1 (IL1 superfamily (Alboni et al. 2010, Krumm et al. 2017, Dinarello 1999). IL18 is synthesized as an inactive 24-kDa precursor protein that is cleaved by extracellular proteases such as caspase-1, protease 3, serine protease, elastase or cathepsin G (Fantuzzi & Dinarello 1999, Gracie et al. 2004, Sugawara et al. 2001), forming an 18-kDa mature protein (Arend et al. 2008, Akita et al. 1997, Fantuzzi et al. 1998, Ghayur et al. 1997, Gu et al. 1997, Ushio et al. 1996).
IL18 also occurs as a short isoform, the result of an alternative splicing event that removes 57 bp/19 aa (IL18alpha) (Conti et al. 1997, Yang et al. 2005). This short isoform has a modest synergistic action with the IL18 canonical active form.
The IL18 receptor (IL18R) belongs to the Interleukin-1 receptor/Toll like receptor superfamily. It consists of two subunits, Interleukin-18 receptor 1 (IL18R1, IL-18Rα, IL1Rrp1, IL18R1, IL-1R5) and Interleukin-18 receptor accessory protein (IL18RAP, IL18RB, IL-18Rβ,IL-18RacP, IL-18RII or IL-1R7). Both subunits have three extracellular immunoglobulin-like domains and one intracellular Toll/IL-1 receptor (TIR) domain (O'Neill & Dinarello 2000, Sims 2002). It is believed that IL18 binds first to IL18R1 and later recruits IL18RAP to form a high-affinity heterotrimeric complex (Sims 2002, Sergi & Pentilla 2004, Alboni et al. 2009). A short isoform of IL18R1 lacks the TIR domain (IL18R1 type II) (Alboni et al. 2009), which is required for signaling, leading to the suggestion that IL18R1 type II is a decoy receptor (Colotta et al. 1994). A truncated form of IL18RAP containing only one of the three immunoglobulin domains stabilizes IL18 binding to IL18R1 but prevents signaling.
IL-18 binding protein (IL18BP), a 38-kDa soluble protein, is another negative regulator of IL18 signaling. It has some sequence homology with IL18R1 (Im et al. 2002 , Kim et al. 2002, Novick et al. 1999). IL18BP binds with high affinity to mature IL18, preventing its interaction with IL18R1. Several isoforms IL18BP have been described (Kim et al. 2000). Interleukin-37 (IL37, IL-1F7), another negative regulator of IL18 signaling, is able to bind IL18BP and IL18RAP preventing signaling (Bufler et al.2002, Pan et al. 2001, Kumar et al. 2002).
IL18 stimulates Interferon gamma (IFNG, IFN-γ) production from T-helper lymphocytes cells (Th1) and macrophages and enhances the cytotoxicity of natural killer (NK) cells. IL18 stimulated IFNG production is synergistically amplified by other Th1-related cytokines such as IL2, IL15, IL12 and IL23 (Boraschi & Dinarello 2006, Park et al. 2007, Dinarello 2007, Dinarello & Fantuzzi 2003).
Evidence (PubMed): 17976312, 12792854, 15147340, 9490698, 16331327, 10080100, 11714826, 10023777, 9893178, 12034039, 10782049, 7848516, 10655506, 9121587, 15323361, 8666798, 12381835, 17336692, 12096920, 11145836, 18613828, 28352119, 19640592, 9334240, 8999896, 11790772, 17353157, 11790541, 20113500, 8999548